Pathway: coenzyme A biosynthesis
Organism: Serratia marcescens

Class: Cofactor biosynthesis

Sub-pathway: CoA from (R)-pantothenate
Step 4 of 5: Phosphopantetheine adenylyltransferase, gene coaD, UniProt Q9X980, EC 2.7.7.3
  (R)-4'-phosphopantetheine + ATP + H(+) = 3'-dephospho-CoA + diphosphate [RHEA:19801]
  Cofactors: Mg(2+)
  Location: Cytoplasm
  Function: Reversibly transfers an adenylyl group from ATP to 4'-phosphopantetheine, yielding dephospho-CoA (dPCoA) and pyrophosphate.
  Evidence for the pathway: by sequence model
